# RUNX2
Type: protein
Organism: Homo sapiens
Identifier: Q13950
Protein name: Runt-related transcription factor 2

Targets:
RUNX2 up-regulates Osteoblast_differentiation (phenotype) (indirect). PMID 9182762
RUNX2 up-regulates CREBBP by binding. PMID 20551513
RUNX2 down-regulates NOTCH1 by binding. PMID 20740684
RUNX2 is a component of RUNX2/EP300 (complex). PMID 12697832
RUNX2 increases the expression of ALPL by transcriptional regulation (indirect). PMID 11331591
RUNX2 increases the expression of BGLAP by transcriptional regulation (indirect). PMID 9182762, PMID 11331591
RUNX2 increases the expression of BMP2 by transcriptional regulation (indirect). PMID 15765505
RUNX2 increases the expression of COL1A1 by transcriptional regulation (indirect). PMID 11331591
RUNX2 increases the expression of COL1A2 by transcriptional regulation (indirect). PMID 11331591
RUNX2 increases the expression of COL2A1 by transcriptional regulation (indirect). PMID 11331591
RUNX2 increases the expression of ELANE by transcriptional regulation (indirect). PMID 14594802
RUNX2 increases the expression of ENPP1 by transcriptional regulation (indirect). PMID 19049325
RUNX2 increases the expression of MMP13 by transcriptional regulation (indirect). PMID 15564063
RUNX2 increases the expression of MMP2 by transcriptional regulation (indirect). PMID 22641097
RUNX2 increases the expression of RUNX2 by transcriptional regulation (indirect). PMID 11331591
RUNX2 increases the expression of SNAI2 by transcriptional regulation (indirect). PMID 22641097
RUNX2 increases the expression of SNAI3 by transcriptional regulation (indirect). PMID 22641097
RUNX2 up-regulates SP7 by transcriptional regulation (indirect). PMID 16574347
RUNX2 up-regulates the quantity of SPP1 by transcriptional regulation. PMID 16670084
RUNX2 increases the expression of SPP1 by transcriptional regulation (indirect). PMID 11331591
RUNX2 increases the expression of TNFSF11 by transcriptional regulation (indirect). PMID 11331591
RUNX2 increases the expression of TWIST1 by transcriptional regulation (indirect). PMID 22641097
RUNX2 increases the expression of VEGFA by transcriptional regulation (indirect). PMID 22641097
RUNX2 increases the expression of VEGFC by transcriptional regulation (indirect). PMID 22641097